Parallel comparison for the induction of AMPs after recognition of microbial molecules in beetle, fly, and mammalian
Diversity of Innate Immune Recognition Mechanism for Bacterial Polymeric meso-Diaminopimelic Acid-type Peptidoglycan in Insects. Yang Yu, et al. J Biol Chem. 2010 Oct 22;285(43):32937-32945. PMC2963372, F8

Parallel comparison for the induction of AMPs after recognition of microbial molecules in beetle, fly, and mammalian. The Lys-type PG-dependent Tenebrio Toll signaling pathway was previously reported by our group (). Drosophila Toll and Imd pathways were reviewed by Lemaitre and Hoffmann (). The mammalian β-defensin induction pathway was reported by Ganz and co-workers (). Namely, mammalian Toll-like receptor (TLR)-dependent expression of AMPs in keratinocytes is induced by an activated cytokine, IL-1, which is directly inducible by TLRs of monocytes and macrophages (). A plus sign in mammalian β-defensin induction pathway means the interaction between ligand and its receptor.

Possible Drosophila melanogaster genes, matched automatically to the figure's text: pg, PGRP-SA, imd, PGRP-LE, GNBP1, modSP, Msp, grass, se, SPE, spz, PGRP-LC
